# RBM3
Organism: Homo sapiens
Identifier: P98179
Protein name: RNA-binding protein 3

Regulation collected from pathway and interaction resources:
- Signalling regulators without a cited paper, each acts on RBM3: AURKB [HPRD, PhosphoSite, iPTMnet, phosphoELM]
- AR (Androgen receptor) regulates transcription of RBM3 [HTRIdb; PMID 20610535]
- MYC (Myc proto-oncogene protein) induces transcription of RBM3 [ENCODE-proximal, HTRI, HTRIdb, DoRothEA confidence D; PMID 12695333]
- hsa-miR-383-5p targets the mRNA of RBM3 [miRTarBase; PMID 31819536]
- Phosphorylation at Ser147 by AURKB [HPRD, PhosphoSite, phosphoELM]
- Binding partners, no direction known: HNRNPK [HINT, HuRI, IntAct, SPIKE; PMID 35271311, 25416956, 16713569]; KHDRBS2 [HuRI, IntAct; PMID 25416956, 29892012, 31515488, 32296183]; RBMX [HINT, HuRI, IntAct; PMID 34133714, 25416956, 29892012, 32296183]; RBMY1A1 [HuRI, IntAct; PMID 25416956, 29892012]; RBMY1F [HuRI, IntAct; PMID 25416956, 32296183]; SNRPA [HINT, HuRI, IntAct; PMID 34133714, 25416956, 29892012, 31515488, 32296183]

Intercellular roles and location: intracellular
NetPath pathways: Epidermal growth factor receptor (EGFR)